MNXR155376: Hydroxylation of cerivastatin to M23 in hepatocytes

Reaction: H(+) (MNXM1) + O2 (MNXM735438) + NADPH (MNXM738702) + Cerivastatin (MNXM744665) = NADP(+) (MNXM5) + Cerivastatin-M23 (MNXM744668) + H2O (WATER)
Mass and charge balanced.
Compounds:
- H(+) (MNXM1; mnx:PROTON), H, charge 1, SMILES [H+]
- O2 (MNXM735438; chebi:15379), O2, charge 0, SMILES O=O
- NADPH (MNXM738702; chebi:57783), C21H26N7O17P3, charge -4, SMILES NC(=O)C1=CN([C@@H]2O[C@H](COP(=O)([O-])OP(=O)([O-])OC[C@H]3O[C@@H](N4C=NC5=C4N=CN=C5N)[C@H](OP(=O)([O-])[O-])[C@@H]3O)[C@@H](O)[C@H]2O)C=CC1
- Cerivastatin (MNXM744665; biggM:crvs), C25H31FNNaO5, charge 0, SMILES COCC1=C(C2=CC=C(F)C=C2)C(/C=C/C(O)CC(O)C(=O)O[Na])=C(C(C)C)N=C1C(C)C
- NADP(+) (MNXM5; chebi:58349), C21H25N7O17P3, charge -3, SMILES NC(=O)C1=CC=C[N+]([C@@H]2O[C@H](COP(=O)([O-])OP(=O)([O-])OC[C@H]3O[C@@H](N4C=NC5=C4N=CN=C5N)[C@H](OP(=O)([O-])[O-])[C@@H]3O)[C@@H](O)[C@H]2O)=C1
- Cerivastatin-M23 (MNXM744668; biggM:crvsm23), C25H31FNNaO6, charge 0, SMILES COCC1=C(C2=CC=C(F)C=C2)C(/C=C/C(O)CC(O)C(=O)O[Na])=C(C(C)C)N=C1C(C)CO
- H2O (WATER; mnx:WATER), H2O, charge 0, SMILES [H]O[H]

The same reaction in each source database:
- BiGG CRVSM23hc (Hydroxylation of cerivastatin to M23 in hepatocytes): H2O H2O + Nicotinamide adenine dinucleotide phosphate + Cerivastatin-M23 = H+ + Nicotinamide adenine dinucleotide phosphate - reduced + O2 O2 + Cerivastatin
